# EPA Biosynthesis from alpha-linolenic acid

LIPID MAPS lipid pathway, Mus musculus gene symbols.

Start: α-Linolenic acid [9Z,12Z,15Z-octadecatrienoic acid] (C18H30O2), LMFA01030152
1. α-Linolenic acid => EPA [5Z,8Z,11Z,14Z,17Z-eicosapentaenoic acid] (C20H30O2), LMFA01030759; enzyme: Acot1, Acot2